A compound

Properties:
  Formula: C6H15O3PS2
  Exact mass: 230.0200
  Mol weight: 230.29

Classification:
  Pesticides > Pesticides > Insecticides > Organophosphorus insecticides

The compound described above: Demeton-S-methyl
KEGG compound C18655

Cross-references:
  CAS: 919-86-8
  PubChem: 124489329
